Protein O-GlcNAcylation: emerging mechanisms and functions
Protein O-GlcNAcylation: emerging mechanisms and functions. Xiaoyong Yang, et al. Nat Rev Mol Cell Biol. ;18(7):452-465. PMC5667541, F4

a | Nutrient availability is thought to regulate cellular O-GlcNAcylation levels by controlling flux through the hexosamine biosynthetic pathway (HBP) and thereby determining the abundance of uridine diphosphate N-acetylglucosamine (UDP-GlcNAc). We propose that the effect of nutrient availability on O-GlcNAc transferase (OGT) and O-GlcNAcase (OGA) expression, OGT-adaptor protein interaction, and high affinity OGT substrate (i.e. unfolded protein) accumulation also drives the nutrient sensitivity of this modification. HCF-1, host cell factor C1. b | In response to systemic changes in metabolic status (feeding, starvation, fasting), hormones (insulin, glucagon, ghrelin) modulate O-GlcNAc signalling in various cell types and tissues (liver, AgRP neurons), leading to regulation of specific cellular pathways (insulin signalling, autophagy, browning of WAT) that generate an appropriate metabolic response (suppression of anabolism, stimulation of gluconeogenesis and ketogenesis, activation of thermogenesis) to the initial stimulus. AgRP, Agouti-related peptide; WAT, white adipose tissue.

Text mining of the figure suggests these Homo sapiens genes: OGT, ULK1, KCNQ3, AGRP, OGA
